Organism: Leptospira borgpetersenii serovar Hardjo-bovis (strain L550)

Sub-pathway: N(2)-acetyl-L-ornithine from L-glutamate
Step 2 of 4: Acetylglutamate kinase, gene argB (LBL_4112), UniProt Q04WW3, EC 2.7.2.8
  N-acetyl-L-glutamate + ATP = N-acetyl-L-glutamyl 5-phosphate + ADP [RHEA:14629]
  Location: Cytoplasm
  Evidence for the pathway: by sequence model
Step 3 of 4: N-acetyl-gamma-glutamyl-phosphate reductase, gene argC (LBL_1568), UniProt Q051G7, EC 1.2.1.38
  N-acetyl-L-glutamate 5-semialdehyde + phosphate + NADP(+) = N-acetyl-L-glutamyl 5-phosphate + NADPH + H(+) [RHEA:21588]
  Location: Cytoplasm
  Evidence for the pathway: by sequence model

Sub-pathway: carbamoyl phosphate from bicarbonate
Step 1 of 1: Carbamoyl phosphate synthase small chain, gene carA (LBL_2116), UniProt Q04ZG6, EC 6.3.5.5
  hydrogencarbonate + L-glutamine + 2 ATP + H2O = carbamoyl phosphate + L-glutamate + 2 ADP + phosphate + 2 H(+) [RHEA:18633]
  L-glutamine + H2O = L-glutamate + NH4(+) [RHEA:15889]
  Function: Small subunit of the glutamine-dependent carbamoyl phosphate synthetase (CPSase). CPSase catalyzes the formation of carbamoyl phosphate from the ammonia moiety of glutamine, carbonate, and phosphate donated by ATP, constituting the first step of 2 biosynthetic pathways, one leading to arginine and/or urea and the other to pyrimidine nucleotides. The small subunit (glutamine amidotransferase) binds and cleaves glutamine to supply the large subunit with the substrate ammonia.
  Evidence for the pathway: by sequence model

Sub-pathway: L-arginine from L-ornithine and carbamoyl phosphate
Step 2 of 3: Argininosuccinate synthase, gene argG (LBL_0178), UniProt Q056F0, EC 6.3.4.5
  L-citrulline + L-aspartate + ATP = 2-(N(omega)-L-arginino)succinate + AMP + diphosphate + H(+) [RHEA:10932]
  Location: Cytoplasm
  Evidence for the pathway: by sequence model
Step 3 of 3: Argininosuccinate lyase, gene argH (LBL_1352), UniProt Q052A1, EC 4.3.2.1
  2-(N(omega)-L-arginino)succinate = fumarate + L-arginine [RHEA:24020]
  Location: Cytoplasm
  Evidence for the pathway: by sequence model

Pathway: L-arginine biosynthesis (amino-acid biosynthesis) in Leptospira borgpetersenii serovar Hardjo-bovis (strain L550).
